MNXR169050: glucose 1-dehydrogenase (FAD, quinone)

Reaction: D-glucose (MNXM1364061) + a quinone (MNXM740099) = D-glucono-1,5-lactone (MNXM1369177) + a quinol (MNXM56807)
Mass and charge balanced.
Compounds:
- D-glucose (MNXM1364061; chebi:4167), C6H12O6, charge 0, SMILES OC[C@H]1OC(O)[C@H](O)[C@@H](O)[C@@H]1O
- a quinone (MNXM740099; chebi:132124), C6O2*4, charge 0, SMILES [*]C1=C([*])C(=O)C([*])=C([*])C1=O
- D-glucono-1,5-lactone (MNXM1369177; chebi:16217), C6H10O6, charge 0, SMILES O=C1O[C@H](CO)[C@@H](O)[C@H](O)[C@H]1O
- a quinol (MNXM56807; chebi:24646), C6H2O2*4, charge 0, SMILES [*]C1=C([*])C(O)=C([*])C([*])=C1O
EC numbers: 1.1.5.9 (glucose 1-dehydrogenase (FAD, quinone))

The same reaction in each source database:
- Rhea 47372: a quinone + D-glucose = D-glucono-1,5-lactone + a quinol
